A KEGG module

## Reaction steps
1) Homogentisate + all-trans-Nonaprenyl diphosphate => 2-Methyl-6-solanyl-1,4-benzoquinol. Homogentisate + all-trans-Nonaprenyl diphosphate <=> 2-Methyl-6-solanyl-1,4-benzoquinol + Diphosphate + CO2 (R08782, EC 2.5.1.117); catalysed by homogentisate solanesyltransferase (HST, K12501). Genes: Arabidopsis HST.
2) 2-Methyl-6-solanyl-1,4-benzoquinol => Plastoquinol-9. S-Adenosyl-L-methionine + 2-Methyl-6-solanyl-1,4-benzoquinol <=> S-Adenosyl-L-homocysteine + Plastoquinol-9 (R10709, EC 2.1.1.295); catalysed by MPBQ/MSBQ methyltransferase (VTE3, APG1, K12502). Genes: Arabidopsis APG1.

## Required orthologs, block by block
1) homogentisate solanesyltransferase (HST, K12501)
2) MPBQ/MSBQ methyltransferase (VTE3, APG1, K12502)

## Logical definition
K12501 K12502

## Organisms with the complete set
170 genomes: Plants 168, Protists 2
Including Arabidopsis thaliana (thale cress)

Name of this module: Plastoquinone biosynthesis, homogentisate + solanesyl-PP => plastoquinol
KEGG module M00933
Class: Pathway modules > Metabolism of cofactors and vitamins > Cofactor and vitamin metabolism

## Pathways
Ubiquinone and other terpenoid-quinone biosynthesis (map00130)
Metabolic pathways (map01100)
Biosynthesis of secondary metabolites (map01110)
Biosynthesis of cofactors (map01240)

## References
Liu M and Lu S. Plastoquinone and Ubiquinone in Plants: Biosynthesis, Physiological Function and Metabolic Engineering. Front Plant Sci 7:1898 (2016) doi:10.3389/fpls.2016.01898
Sadre R et al. Characterization of homogentisate prenyltransferases involved in plastoquinone-9 and tocochromanol biosynthesis. FEBS Lett 580:5357-62 (2006) doi:10.1016/j.febslet.2006.09.002
